Cell-based immunotherapy of glioblastoma multiforme
Cell-based immunotherapy of glioblastoma multiforme. Igor Bryukhovetskiy. Oncol Lett. 2022 Apr;23(4):133. PMC8895466, F1

Mechanisms of interaction between glioblastoma multiforme cells and the immune system. (A) Tumor cells produce PD-Ls (PD-L1 and PD-L2) that bind to the PD-1 receptor on the surface of T cells, which causes T cell anergy and blocks adaptive immunity. (B) The tumor produces a large amount of TGF-β, which activates macrophages along the alternative (M2) pathway; in response, macrophages intensively produce TGF-β, which prevents their activation along the classical pathway and turns off active immunity. (C) Tumor cells and damaged tissues produce a large amount of stromal cell-derived factor-1 (also known as C-X-C motif chemokine ligand 12), which is a chemokine of the C-X-C subfamily that interacts with the CXCR4 receptor on the membrane of HSCs and monocytes attracting them into the tumor, thereby enhancing immunosuppression and suppressing inflammation. (D) The production of CSF1 by tumor cells activates CSF1R on the membrane of normal stem cells and monocytes, which transforms them into macrophages activated by TGF-β through the alternative pathway. PD, programmed cell death; PD-L, PD ligand; HSCs, hematopoietic stem cells; CSF1, colony stimulating factor 1; CSF1R, CSF1 receptor; CXCR4, C-X-C chemokine receptor type 4.

Text mining of the figure suggests these Homo sapiens genes: CXCR4, CSF1, CSF1R
Text mining of the figure suggests these Mus musculus genes: Pd, Cxcr4, Csf1, Csf1r
